N-(1-(aminocarbonyl)-2-methylpropyl)-1-(cyclohexylmethyl)-1H-indazole-3-carboxamide
Mus musculus, Comparative Toxicogenomics Database, MeSH C000606289

Effects on cell and tissue processes:
- AM 251 inhibits the reaction [N-(1-(aminocarbonyl)-2-methylpropyl)-1-(cyclohexylmethyl)-1H-indazole-3-carboxamide promotes the reaction [Ethanol affects motor behavior]] (PMID 33068620)
- N-(1-(aminocarbonyl)-2-methylpropyl)-1-(cyclohexylmethyl)-1H-indazole-3-carboxamide promotes the reaction [Ethanol affects motor behavior] (PMID 33068620)
